EC 1.14.18 (BRENDA)
KEGG pathways: Betalain biosynthesis; Biosynthesis of secondary metabolites; Tyrosine metabolism
MetaCyc pathways: ergosterol biosynthesis II; poly-hydroxy fatty acids biosynthesis; pyoverdine I biosynthesis; vernolate biosynthesis I